Pathway: Sesquiterpene biosynthesis
Organism: Arabidopsis thaliana (Mouse-ear cress)

Class: Sesquiterpene biosynthesis

Member: Farnesoic acid carboxyl-O-methyltransferase, gene FAMT (At3g44860), UniProt Q9FYC4, EC 2.1.1.325
  (2E,6E)-farnesoate + S-adenosyl-L-methionine = methyl (2E,6E)-farnesoate + S-adenosyl-L-homocysteine [RHEA:43700] PMID:16165084
  juvenile hormone III carboxylate + S-adenosyl-L-methionine = juvenile hormone III + S-adenosyl-L-homocysteine [RHEA:43720] PMID:16165084
  Cofactors: Mg(2+)
  Regulation: Activated by Mn(2+) ions. Strongly inhibited by Cu(2+), Zn(2+), Fe(3+) and Fe(2+) ions. Moderately inhibited by Na(+) and Ca(2+) ions. Rapidly degraded at temperatures above 40 degrees Celsius.
  Evidence for the pathway: experimental (PMID:16165084)
